geraniol (part 2 of 3)
Rattus norvegicus, Comparative Toxicogenomics Database, MeSH C007836

- geraniol inhibits the reaction [[Streptozocin results in increased positive regulation of phosphatase activity] which results in increased glucose-6-phosphatase activity], in Kidney (PMID 28330423)
- geraniol inhibits the reaction [[Streptozocin results in increased positive regulation of phosphatase activity] which results in increased glucose-6-phosphatase activity], in Liver (PMID 28330423)
- geraniol inhibits the reaction [[Methionine deficiency co-treated with Choline deficiency] results in decreased glutathione derivative biosynthetic process], in Liver (PMID 26695085)
- geraniol inhibits the reaction [Streptozocin results in decreased glutathione derivative biosynthetic process], in Cerebellum (PMID 24752916)
- geraniol inhibits the reaction [Streptozocin results in decreased glutathione derivative biosynthetic process], in Neocortex (PMID 24752916)
- geraniol inhibits the reaction [Streptozocin results in decreased glutathione derivative biosynthetic process], in Corpus Striatum (PMID 24752916)
- [camphene co-treated with geraniol] inhibits the reaction [nimesulide results in increased glutathione metabolic process], in Mitochondria, Liver (PMID 22509279)
- [camphene co-treated with geraniol] inhibits the reaction [[nimesulide results in increased glutathione metabolic process] which results in decreased abundance of Glutathione], in Mitochondria, Liver (PMID 22509279)
- geraniol inhibits the reaction [2-Acetylaminofluorene results in increased glutathione metabolic process], in Liver (PMID 26364502)
- geraniol inhibits the reaction [[2-Acetylaminofluorene results in increased glutathione metabolic process] which results in decreased abundance of Glutathione], in Liver (PMID 26364502)
- geraniol inhibits the reaction [Cysteamine results in increased glutathione metabolic process], in Gastric Mucosa (PMID 24337826)
- geraniol inhibits the reaction [[Cysteamine results in increased glutathione metabolic process] which results in decreased abundance of Glutathione], in Gastric Mucosa (PMID 24337826)
- geraniol inhibits the reaction [[Doxorubicin affects glutathione metabolic process] which results in decreased abundance of Glutathione], in Myocardium, Mitochondria (PMID 34343525)
- geraniol inhibits the reaction [Ethanol results in increased glutathione metabolic process], in Gastric Mucosa (PMID 24337826)
- geraniol inhibits the reaction [[Ethanol results in increased glutathione metabolic process] which results in decreased abundance of Glutathione], in Gastric Mucosa (PMID 24337826)
- geraniol inhibits the reaction [Fructose results in increased glutathione metabolic process], in Jejunum (PMID 31005848)
- geraniol inhibits the reaction [[Fructose results in increased glutathione metabolic process] which results in increased abundance of Glutathione Disulfide], in Jejunum (PMID 31005848)
- geraniol inhibits the reaction [Hydrogen Peroxide results in increased glutathione metabolic process], in Liver (PMID 28163957)
- geraniol inhibits the reaction [[Hydrogen Peroxide results in increased glutathione metabolic process] which results in decreased abundance of Glutathione], in Liver (PMID 28163957)
- geraniol inhibits the reaction [[Isoproterenol affects glutathione metabolic process] which results in decreased abundance of Glutathione], in Plasma (PMID 35608392)
- geraniol inhibits the reaction [[Isoproterenol affects glutathione metabolic process] which results in decreased abundance of Glutathione], in Heart (PMID 35608392)
- geraniol inhibits the reaction [[Methionine deficiency co-treated with Choline deficiency] results in increased glutathione metabolic process], in Liver (PMID 26695085)
- geraniol inhibits the reaction [[[Methionine deficiency co-treated with Choline deficiency] results in increased glutathione metabolic process] which results in decreased abundance of Glutathione], in Liver (PMID 26695085)
- geraniol inhibits the reaction [[Oxygen deficiency co-treated with Blood Glucose deficiency] results in increased glutathione metabolic process], in Gastric Mucosa (PMID 24337826)
- geraniol inhibits the reaction [[[Oxygen deficiency co-treated with Blood Glucose deficiency] results in increased glutathione metabolic process] which results in decreased abundance of Glutathione], in Gastric Mucosa (PMID 24337826)
- geraniol inhibits the reaction [Streptozocin results in increased glutathione metabolic process], in Neocortex (PMID 24752916)
- geraniol inhibits the reaction [Streptozocin results in increased glutathione metabolic process], in Cerebellum (PMID 24752916)
- geraniol inhibits the reaction [Streptozocin results in increased glutathione metabolic process], in Corpus Striatum (PMID 24752916)
- geraniol inhibits the reaction [Streptozocin results in increased glutathione metabolic process], in Hippocampus (PMID 24752916)
- geraniol inhibits the reaction [Streptozocin results in increased glutathione metabolic process], in Prostate (PMID 28904557)
- geraniol inhibits the reaction [[Streptozocin results in increased glutathione metabolic process] which results in decreased abundance of Glutathione], in Neocortex (PMID 24752916)
- geraniol inhibits the reaction [[Streptozocin results in increased glutathione metabolic process] which results in decreased abundance of Glutathione], in Cerebellum (PMID 24752916)
- geraniol inhibits the reaction [[Streptozocin results in increased glutathione metabolic process] which results in decreased abundance of Glutathione], in Corpus Striatum (PMID 24752916)
- geraniol inhibits the reaction [[Streptozocin results in increased glutathione metabolic process] which results in decreased abundance of Glutathione], in Hippocampus (PMID 24752916)
- geraniol inhibits the reaction [[Streptozocin results in increased glutathione metabolic process] which results in decreased reduction of Glutathione], in Prostate (PMID 28904557)
- [geraniol results in increased negative regulation of response to wounding] which results in increased glutathione metabolic process, in Serum (PMID 28105094)
- [[geraniol results in increased negative regulation of response to wounding] which results in increased glutathione metabolic process] which results in increased abundance of Glutathione, in Serum (PMID 28105094)
- geraniol inhibits the reaction [Isoproterenol results in decreased glutathione peroxidase activity], in Plasma (PMID 35608392)
- geraniol inhibits the reaction [Isoproterenol results in decreased glutathione peroxidase activity], in Heart (PMID 35608392)
- geraniol inhibits the reaction [[4-Nitroquinoline-1-oxide results in increased negative regulation of transferase activity] which results in decreased glutathione transferase activity], in Tongue (PMID 23499697)
- geraniol inhibits the reaction [[4-Nitroquinoline-1-oxide results in increased negative regulation of transferase activity] which results in decreased glutathione transferase activity], in Liver (PMID 23499697)
- geraniol inhibits the reaction [Doxorubicin results in decreased glutathione transferase activity], in Myocardium, Mitochondria (PMID 34343525)
- [geraniol results in increased negative regulation of transferase activity] which results in decreased glutathione transferase activity, in Liver (PMID 28817314)
- geraniol inhibits the reaction [Isoproterenol results in increased heart contraction], in Heart (PMID 35608392)
- geraniol inhibits the reaction [[Isoproterenol affects homocysteine metabolic process] which results in increased abundance of Homocysteine], in Plasma (PMID 35608392)
- geraniol inhibits the reaction [Doxorubicin results in increased lactate dehydrogenase activity], in Serum (PMID 34343525)
- [[geraniol results in decreased response to wounding] which results in increased negative regulation of transferase activity] which results in decreased L-alanine:2-oxoglutarate aminotransferase activity, in Serum (PMID 28358702)
- geraniol inhibits the reaction [Doxorubicin results in increased L-aspartate:2-oxoglutarate aminotransferase activity], in Serum (PMID 34343525)
- geraniol inhibits the reaction [[Doxorubicin affects lipid catabolic process] which results in increased abundance of Thiobarbituric Acid Reactive Substances], in Myocardium, Mitochondria (PMID 34343525)
- geraniol inhibits the reaction [[Isoproterenol affects lipid catabolic process] which results in increased abundance of Lipid Peroxides], in Plasma (PMID 35608392)
- geraniol inhibits the reaction [[Isoproterenol affects lipid catabolic process] which results in increased abundance of Lipid Peroxides], in Heart (PMID 35608392)
- geraniol inhibits the reaction [[Isoproterenol affects lipid catabolic process] which results in increased abundance of Thiobarbituric Acid Reactive Substances], in Plasma (PMID 35608392)
- geraniol inhibits the reaction [[Isoproterenol affects lipid catabolic process] which results in increased abundance of Thiobarbituric Acid Reactive Substances], in Heart (PMID 35608392)
- [camphene co-treated with geraniol] inhibits the reaction [nimesulide results in increased lipid oxidation], in Mitochondria, Liver (PMID 22509279)
- [camphene co-treated with geraniol] inhibits the reaction [nimesulide results in increased lipid oxidation], in Liver, Cytosol (PMID 22509279)
- [camphene co-treated with geraniol] inhibits the reaction [[nimesulide results in increased lipid oxidation] which results in increased abundance of Malondialdehyde], in Mitochondria, Liver (PMID 22509279)
- [camphene co-treated with geraniol] inhibits the reaction [[nimesulide results in increased lipid oxidation] which results in increased abundance of Malondialdehyde], in Liver, Cytosol (PMID 22509279)
- geraniol inhibits the reaction [2-Acetylaminofluorene results in increased lipid oxidation], in Liver (PMID 26364502)
- geraniol inhibits the reaction [[2-Acetylaminofluorene results in increased lipid oxidation] which results in increased abundance of Malondialdehyde], in Liver (PMID 26364502)
- geraniol inhibits the reaction [Fructose results in increased lipid oxidation], in Liver (PMID 25679220)
- geraniol inhibits the reaction [Fructose results in increased lipid oxidation], in Jejunum (PMID 31005848)
- geraniol inhibits the reaction [[Fructose results in increased lipid oxidation] which results in increased abundance of Thiobarbituric Acid Reactive Substances], in Liver (PMID 25679220)
- geraniol inhibits the reaction [[Fructose results in increased lipid oxidation] which results in increased abundance of Thiobarbituric Acid Reactive Substances], in Jejunum (PMID 31005848)
- geraniol inhibits the reaction [Hydrogen Peroxide results in increased lipid oxidation], in Liver (PMID 28163957)
- geraniol inhibits the reaction [Hydrogen Peroxide results in increased lipid oxidation], in Serum (PMID 28163957)
- geraniol inhibits the reaction [[Hydrogen Peroxide results in increased lipid oxidation] which results in increased abundance of Malondialdehyde], in Liver (PMID 28163957)
- geraniol inhibits the reaction [[Hydrogen Peroxide results in increased lipid oxidation] which results in increased abundance of Malondialdehyde], in Serum (PMID 28163957)
- geraniol inhibits the reaction [[Methionine deficiency co-treated with Choline deficiency] results in increased lipid oxidation], in Liver (PMID 26695085)
- geraniol inhibits the reaction [[[Methionine deficiency co-treated with Choline deficiency] results in increased lipid oxidation] which results in increased abundance of Malondialdehyde], in Liver (PMID 26695085)
- geraniol inhibits the reaction [Palmitic Acid results in increased lipid oxidation], in Hepatocytes, Cells, Cultured (PMID 26695085)
- geraniol inhibits the reaction [[Palmitic Acid results in increased lipid oxidation] which results in increased abundance of Malondialdehyde], in Hepatocytes, Cells, Cultured (PMID 26695085)
- geraniol inhibits the reaction [Streptozocin results in increased lipid oxidation], in Sciatic Nerve, Cytosol (PMID 24752916)
- geraniol inhibits the reaction [Streptozocin results in increased lipid oxidation], in Neocortex (PMID 24752916)
- geraniol inhibits the reaction [Streptozocin results in increased lipid oxidation], in Cerebellum (PMID 24752916)
- geraniol inhibits the reaction [Streptozocin results in increased lipid oxidation], in Hippocampus (PMID 24752916)
- geraniol inhibits the reaction [Streptozocin results in increased lipid oxidation], in Corpus Striatum, Mitochondria (PMID 24752916)
- geraniol inhibits the reaction [Streptozocin results in increased lipid oxidation], in Urine (PMID 28178614)
- geraniol inhibits the reaction [Streptozocin results in increased lipid oxidation], in Prostate (PMID 28904557)
- geraniol inhibits the reaction [[Streptozocin results in increased lipid oxidation] which results in increased abundance of 8-epi-prostaglandin F2alpha], in Urine (PMID 28178614)
- geraniol inhibits the reaction [[Streptozocin results in increased lipid oxidation] which results in increased abundance of Malondialdehyde], in Sciatic Nerve, Cytosol (PMID 24752916)
- geraniol inhibits the reaction [[Streptozocin results in increased lipid oxidation] which results in increased abundance of Malondialdehyde], in Neocortex (PMID 24752916)
- geraniol inhibits the reaction [[Streptozocin results in increased lipid oxidation] which results in increased abundance of Malondialdehyde], in Cerebellum (PMID 24752916)
- geraniol inhibits the reaction [[Streptozocin results in increased lipid oxidation] which results in increased abundance of Malondialdehyde], in Hippocampus (PMID 24752916)
- geraniol inhibits the reaction [[Streptozocin results in increased lipid oxidation] which results in increased abundance of Malondialdehyde], in Corpus Striatum, Mitochondria (PMID 24752916)
- geraniol inhibits the reaction [[Streptozocin results in increased lipid oxidation] which results in increased abundance of Malondialdehyde], in Prostate (PMID 28904557)
- geraniol inhibits the reaction [Trinitrobenzenesulfonic Acid results in increased lipid oxidation], in Colon (PMID 26165751)
- geraniol inhibits the reaction [[Trinitrobenzenesulfonic Acid results in increased lipid oxidation] which results in increased abundance of Malondialdehyde], in Colon (PMID 26165751)
- geraniol results in decreased lipid oxidation, in Cerebellum (PMID 24752916)
- geraniol results in decreased lipid oxidation, in Neocortex (PMID 24752916)
- [geraniol results in decreased lipid oxidation] which results in decreased abundance of Malondialdehyde, in Cerebellum (PMID 24752916)
- [geraniol results in decreased lipid oxidation] which results in decreased abundance of Malondialdehyde, in Neocortex (PMID 24752916)
- [geraniol results in decreased response to wounding] which results in decreased lipid oxidation, in Spinal Cord (PMID 28334550)
- [[geraniol results in decreased response to wounding] which results in decreased lipid oxidation] which results in decreased abundance of Malondialdehyde, in Spinal Cord (PMID 28334550)
- [geraniol results in increased negative regulation of response to wounding] which results in decreased lipid oxidation, in Serum (PMID 28105094)
- [[geraniol results in increased negative regulation of response to wounding] which results in decreased lipid oxidation] which results in decreased abundance of Malondialdehyde, in Serum (PMID 28105094)
- geraniol results in increased liver regeneration, in Liver (PMID 28358702)
- [camphene co-treated with geraniol] inhibits the reaction [nimesulide results in decreased maintenance of protein location in mitochondrion], in Liver (PMID 22509279)
- [camphene co-treated with geraniol] inhibits the reaction [[nimesulide results in decreased maintenance of protein location in mitochondrion] which affects the localization of AIFM1 protein], in Liver (PMID 22509279)
- [camphene co-treated with geraniol] inhibits the reaction [[nimesulide results in decreased maintenance of protein location in mitochondrion] which affects the localization of CYCS protein], in Liver (PMID 22509279)
- [camphene co-treated with geraniol] inhibits the reaction [[nimesulide results in decreased maintenance of protein location in mitochondrion] which affects the localization of ENDOG protein], in Liver (PMID 22509279)
- geraniol inhibits the reaction [[Methionine deficiency co-treated with Choline deficiency] results in decreased mitochondrial electron transport, cytochrome c to oxygen], in Mitochondria, Liver (PMID 26695085)
- geraniol inhibits the reaction [[Methionine deficiency co-treated with Choline deficiency] results in decreased mitochondrial genome maintenance], in Liver (PMID 26695085)
- geraniol results in decreased motor behavior (PMID 30580793)
- geraniol inhibits the reaction [[Methionine deficiency co-treated with Choline deficiency] results in increased negative regulation of ATP biosynthetic process], in Mitochondria, Liver (PMID 26695085)
- geraniol inhibits the reaction [Palmitic Acid results in increased negative regulation of ATP biosynthetic process], in Hepatocytes, Cells, Cultured (PMID 26695085)
- geraniol inhibits the reaction [Streptozocin results in increased negative regulation of ATP citrate synthase activity], in Neocortex, Mitochondria (PMID 24752916)
- geraniol inhibits the reaction [Streptozocin results in increased negative regulation of ATP citrate synthase activity], in Cerebellum, Mitochondria (PMID 24752916)
- geraniol inhibits the reaction [Streptozocin results in increased negative regulation of ATP citrate synthase activity], in Corpus Striatum, Mitochondria (PMID 24752916)
- geraniol inhibits the reaction [Streptozocin results in increased negative regulation of ATP citrate synthase activity], in Hippocampus, Mitochondria (PMID 24752916)
- geraniol results in increased negative regulation of behavioral fear response (PMID 30580793)
- geraniol inhibits the reaction [Hydrogen Peroxide results in increased negative regulation of cell population proliferation], in Heart Ventricles, Myocytes, Cardiac, Cells, Cultured (PMID 28131760)
- geraniol inhibits the reaction [Simvastatin results in increased negative regulation of cell population proliferation], in Arteries, Muscle, Smooth, Vascular, Cells, Cultured (PMID 8216498)
- geraniol results in increased negative regulation of cellular response to hypoxia, in Heart Ventricles, Myocytes, Cardiac, Cells, Cultured (PMID 28131760)
- [geraniol results in increased negative regulation of cellular response to hypoxia] which results in decreased abundance of Reactive Oxygen Species, in Heart Ventricles, Myocytes, Cardiac, Cells, Cultured (PMID 28131760)
- geraniol results in increased negative regulation of ERK1 and ERK2 cascade, in Heart Ventricles, Myocytes, Cardiac, Cells, Cultured (PMID 28131760)
- geraniol inhibits the reaction [4-Nitroquinoline-1-oxide results in increased negative regulation of glucuronosyltransferase activity], in Liver (PMID 23499697)
- geraniol inhibits the reaction [4-Nitroquinoline-1-oxide results in increased negative regulation of glucuronosyltransferase activity], in Tongue (PMID 23499697)
- [camphene co-treated with geraniol] inhibits the reaction [nimesulide results in increased negative regulation of glutathione peroxidase activity], in Mitochondria, Liver (PMID 22509279)
- [camphene co-treated with geraniol] inhibits the reaction [nimesulide results in increased negative regulation of glutathione peroxidase activity], in Liver, Cytosol (PMID 22509279)
- geraniol inhibits the reaction [2-Acetylaminofluorene results in increased negative regulation of glutathione peroxidase activity], in Liver (PMID 26364502)
- geraniol inhibits the reaction [Hydrogen Peroxide results in increased negative regulation of glutathione peroxidase activity], in Liver (PMID 28163957)
- geraniol inhibits the reaction [Streptozocin results in increased negative regulation of hexokinase activity], in Liver (PMID 28330423)
- geraniol results in increased negative regulation of hydrolase activity, in Liver (PMID 28817314)
- [geraniol results in increased negative regulation of response to wounding] which results in increased negative regulation of inflammatory response, in Serum (PMID 28105094)
- geraniol inhibits the reaction [[Methionine deficiency co-treated with Choline deficiency] results in increased negative regulation of mitochondrial electron transport, NADH to ubiquinone], in Mitochondria, Liver (PMID 26695085)
- [[citralva co-treated with citronellal co-treated with geraniol] results in decreased voltage-gated monoatomic ion channel activity] which results in increased negative regulation of monoatomic ion transmembrane transport, in Olfactory Receptor Neurons, Cells, Cultured (PMID 10600760)
- geraniol inhibits the reaction [Streptozocin results in increased negative regulation of NAD(P)H oxidase activity], in Sciatic Nerve (PMID 24752916)
- geraniol inhibits the reaction [Streptozocin results in increased negative regulation of NAD(P)H oxidase activity], in Cerebellum (PMID 24752916)
- geraniol inhibits the reaction [Streptozocin results in increased negative regulation of NAD(P)H oxidase activity], in Corpus Striatum (PMID 24752916)
- geraniol inhibits the reaction [Streptozocin results in increased negative regulation of NAD(P)H oxidase activity], in Neocortex, Mitochondria (PMID 24752916)
- geraniol inhibits the reaction [[Streptozocin results in increased negative regulation of NAD(P)H oxidase activity] which results in decreased thioredoxin-disulfide reductase activity], in Sciatic Nerve (PMID 24752916)
- geraniol inhibits the reaction [[Streptozocin results in increased negative regulation of NAD(P)H oxidase activity] which results in decreased thioredoxin-disulfide reductase activity], in Cerebellum (PMID 24752916)
- geraniol inhibits the reaction [[Streptozocin results in increased negative regulation of NAD(P)H oxidase activity] which results in decreased thioredoxin-disulfide reductase activity], in Corpus Striatum (PMID 24752916)
- geraniol inhibits the reaction [Fructose results in increased negative regulation of nitric oxide biosynthetic process], in Serum (PMID 25679220)
- [geraniol results in increased negative regulation of response to wounding] which results in increased negative regulation of p38MAPK cascade, in Spinal Cord (PMID 28105094)
- geraniol results in increased negative regulation of reactive oxygen species biosynthetic process, in Neocortex (PMID 24752916)
- Ethylmaleimide inhibits the reaction [geraniol results in increased negative regulation of response to ethanol], in Stomach (PMID 24337826)
- geraniol results in increased negative regulation of response to ethanol, in Stomach (PMID 24337826)
- Indomethacin inhibits the reaction [geraniol results in increased negative regulation of response to ethanol], in Stomach (PMID 24337826)
- Nitric Oxide deficiency inhibits the reaction [geraniol results in increased negative regulation of response to ethanol], in Stomach (PMID 24337826)
- Ruthenium Red inhibits the reaction [geraniol results in increased negative regulation of response to ethanol], in Stomach (PMID 24337826)
- geraniol results in increased negative regulation of response to wounding, in Serum (PMID 28105094)
- geraniol results in increased negative regulation of response to wounding, in Spinal Cord (PMID 28105094)
- [geraniol results in increased negative regulation of response to wounding] which results in decreased activity of CASP3 protein, in Spinal Cord (PMID 28105094)
- [geraniol results in increased negative regulation of response to wounding] which results in decreased activity of CASP9 protein, in Spinal Cord (PMID 28105094)
- [geraniol results in increased negative regulation of response to wounding] which results in decreased expression of IL1B protein, in Serum (PMID 28105094)
